EC 2.2.1.3: formaldehyde transketolase (BRENDA)
Reaction: D-xylulose 5-phosphate + formaldehyde = D-glyceraldehyde 3-phosphate + Glycerone
Class: Transferases > Transferring aldehyde or ketonic groups > Transketolases and transaldolases
Synonyms: DAS, DAS1, DHAS, dihydroxyacetone synthase, peroxisomal transketolase, synthase, dihydroxyacetone, transketolase, formaldehyde
BRENDA pathways: pentose phosphate pathway; photosynthesis
KEGG pathways: Biosynthesis of secondary metabolites; Carbon fixation in photosynthetic organisms; Methane metabolism; Microbial metabolism in diverse environments; Pentose phosphate pathway
MetaCyc pathways: Bifidobacterium shunt; Calvin-Benson-Bassham cycle; Rubisco shunt; formaldehyde assimilation II (assimilatory RuMP Cycle); formaldehyde assimilation III (dihydroxyacetone cycle); pentose phosphate pathway (non-oxidative branch) I; pentose phosphate pathway (non-oxidative branch) II; pentose phosphate pathway (partial); superpathway of glucose and xylose degradation

Protein in [Candida] boidinii: methanol grown [Waites 1981, Bystrykh 1990, O'Connor 1980, Bystrykh 1981, Waites 1983, Goodman 1985]; methanol grown; Kloeckera sp. No. 2201 [Kato 1982]; studied in [Yanase 1995, Sakai 1998, Stewart 2001, Zhou 2015]; DAS1 (O93884) [Xiao 2012, Vartiainen 2019, Tan 2016]
Reaction and mechanism in [Candida] boidinii: D-xylulose 5-phosphate + formaldehyde = D-glyceraldehyde 3-phosphate + glycerone (mechanism (yeast, ), #1,2# <1-3, 5>) [Waites 1981]
Natural substrates and products in [Candida] boidinii: D-xylulose 5-phosphate + formaldehyde -> glyceraldehyde 3-phosphate + dihydroxyacetone (product: i.e. 1,3-dihydroxy-2-propanone) [Waites 1981, O'Connor 1980, Waites 1983]; D-xylulose 5-phosphate + formaldehyde <=> glyceraldehyde 3-phosphate + dihydroxyacetone (pathway for formaldehyde fixation; product: i.e. 1,3-dihydroxy-2-propanone) [Kato 1982]; D-xylulose 5-phosphate + formaldehyde -> glyceraldehyde 3-phosphate + dihydroxyacetone (first step in formaldehyde assimilation via xylulose monophosphate (dihydroxyacetone) cycle; product: i.e. 1,3-dihydroxy-2-propanone) [Bystrykh 1990]; D-xylulose 5-phosphate + formaldehyde => glyceraldehyde 3-phosphate + dihydroxyacetone (product: i.e. 1,3-dihydroxy-2-propanone) [Bystrykh 1981]; D-xylulose 5-phosphate + formaldehyde -> glyceraldehyde 3-phosphate + dihydroxyacetone (inducible; product: i.e. 1,3-dihydroxy-2-propanone) [Goodman 1985]; D-xylulose 5-phosphate + formaldehyde -> glyceraldehyde 3-phosphate + dihydroxyacetone [Yanase 1995, Sakai 1998, Stewart 2001]; D-xylulose 5-phosphate + formaldehyde -> D-glyceraldehyde 3-phosphate + glycerone [Vartiainen 2019, Tan 2016]; D-xylulose 5-phosphate + formaldehyde => D-glyceraldehyde 3-phosphate + glycerone [Zhou 2015]
Substrates and products in [Candida] boidinii: hydroxypyruvate + formaldehyde -> CO2 + dihydroxyacetone (hydroxypyruvate can replace D-xylulose 5-phosphate with 35%) [Waites 1981]; D-xylulose 5-phosphate + formaldehyde <=> glyceraldehyde 3-phosphate + dihydroxyacetone (product: i.e. 1,3-dihydroxy-2-propanone) [Kato 1982]; hydroxypyruvate + formaldehyde -> CO2 + dihydroxyacetone (efficiency as glycolaldehyde donor) [Kato 1982]; with xylulose 5-phosphate as glycolyl donor: aliphatic aldehydes (C1-C7), glycolaldehyde and glyceraldehyde are better acceptors than ribose 5-phosphate [Kato 1982]; D-xylulose 5-phosphate + D-glyceraldehyde -> glyceraldehyde 3-phosphate + D-xylulose [Bystrykh 1990]; D-xylulose 5-phosphate + formaldehyde -> glyceraldehyde 3-phosphate + dihydroxyacetone (product: i.e. 1,3-dihydroxy-2-propanone) [Bystrykh 1990, Goodman 1985]; D-xylulose 5-phosphate + glycolaldehyde -> glyceraldehyde 3-phosphate + 1,3,5-trihydroxypentane-2-one [Bystrykh 1990, Waites 1983]; D-xylulose 5-phosphate + ribose 5-phosphate -> glyceraldehyde 3-phosphate + sedoheptulose 7-phosphate [Bystrykh 1990]; fructose 6-phosphate + formaldehyde -> dihydroxyacetone + erythrose 4-phosphate [Bystrykh 1990, O'Connor 1980, Bystrykh 1981]; hydroxypyruvate + formaldehyde -> CO2 + dihydroxyacetone [Bystrykh 1990]; sedoheptulose 7-phosphate + formaldehyde -> dihydroxyacetone + ribose [Bystrykh 1990, Bystrykh 1981]; D-xylulose 5-phosphate + formaldehyde => glyceraldehyde 3-phosphate + dihydroxyacetone (formaldehyde is the only acceptor; product: i.e. 1,3-dihydroxy-2-propanone) [Bystrykh 1981]; D-xylulose 5-phosphate + formaldehyde => glyceraldehyde 3-phosphate + dihydroxyacetone (no acceptors are glyceraldehyde, glyceraldehyde 3-phosphate, erythrose 4-phosphate, ribose 5-phosphate, glucose 6-phosphate, D-ribose, glutaraldehyde, dihydroxyacetone; product: i.e. 1,3-dihydroxy-2-propanone) [Bystrykh 1981]; D-xylulose 5-phosphate + butyraldehyde -> glyceraldehyde 3-phosphate + 1,3-dihydroxyhexane-2-one [Waites 1983]; D-xylulose 5-phosphate + D-erythrose -> glyceraldehyde 3-phosphate + D-fructose [Waites 1983]; D-xylulose 5-phosphate + D-glucose -> glyceraldehyde 3-phosphate + D-glycero-D-ido-oct-2-ulose [Waites 1983]; D-xylulose 5-phosphate + D-ribose -> glyceraldehyde 3-phosphate + sedoheptulose [Waites 1983]; D-xylulose 5-phosphate + formaldehyde -> glyceraldehyde 3-phosphate + dihydroxyacetone (best substrate; product: i.e. 1,3-dihydroxy-2-propanone) [Waites 1983]; D-xylulose 5-phosphate + formaldehyde -> glyceraldehyde 3-phosphate + dihydroxyacetone (D-xylulose 5-phosphate cannot be replaced by D-ribulose 5-phosphate, D-glucose 6-phosphate, or D-ribose 5-phosphate; product: i.e. 1,3-dihydroxy-2-propanone) [Waites 1983]
Substrates and products in [Candida] boidinii: D-xylulose 5-phosphate + formaldehyde -> glyceraldehyde 3-phosphate + dihydroxyacetone (no acceptors are glyceraldehyde, glyceraldehyde 3-phosphate, erythrose 4-phosphate, ribose 5-phosphate, glucose 6-phosphate, D-ribose, glutaraldehyde, dihydroxyacetone; product: i.e. 1,3-dihydroxy-2-propanone) [Waites 1983]; D-xylulose 5-phosphate + heptaldehyde -> glyceraldehyde 3-phosphate + 1,3-dihydroxynonane-2-one [Waites 1983]; D-xylulose 5-phosphate + propionaldehyde -> glyceraldehyde 3-phosphate + 1,3-dihydroxypentane-2-one [Waites 1983]; fructose 6-phosphate + formaldehyde -> dihydroxyacetone + erythrose 4-phosphate (fructose 6-phosphate can replace D-xylulose 5-phosphate with 10% efficiency as glycolaldehyde donor) [Waites 1983]; hydroxypyruvate + formaldehyde -> CO2 + dihydroxyacetone (hydroxypyruvate can replace D-xylulose 5-phosphate with 41.4%, hydroxypyruvate can replace D-xylulose 5-phosphate with 56%) [Waites 1983]; sedoheptulose 7-phosphate + formaldehyde -> dihydroxyacetone + ribose (sedoheptulose 7-phosphate can replace D-xylulose 5-phosphate with 10% efficiency as glycolaldehyde donor) [Waites 1983]
Cofactors in [Candida] boidinii: thiamine diphosphate [Kato 1982]; thiamine diphosphate (tightly bound) [Bystrykh 1990, Bystrykh 1981]; thiamine diphosphate (requirement, thiamine diphosphate protein, 0.5 mM) [Bystrykh 1981]
Metals and ions in [Candida] boidinii: Mg2+ (requirement) [Kato 1982, Waites 1983]; Mg2+ (activation) [Bystrykh 1990]; no activation by Ca2+ [Bystrykh 1990, Bystrykh 1981]; no metal cations [Bystrykh 1990]; Mg2+ (5 mM, essential for effective binding of thiamine diphosphate to enzyme molecule) [Bystrykh 1981]; Mn2+ (activation, replaces Mg2+ to some extent) [Waites 1983]
Inhibitors (-) in [Candida] boidinii: 1,10-phenanthroline [Kato 1982]; As2O3 [Kato 1982]; Co2+ [Kato 1982, Waites 1983]; CuSO4 [Kato 1982]; EDTA [Kato 1982, Bystrykh 1981]; FeCl3 [Kato 1982]; HgCl2 [Kato 1982]; iodoacetate [Kato 1982]; PCMB [Kato 1982]; Zn2+ [Kato 1982]; Co2+ (0.1 mM) [Bystrykh 1990]; formaldehyde [Bystrykh 1990]; GSH [Bystrykh 1990, Bystrykh 1981, Waites 1983]; Mn2+ (0.1 mM) [Bystrykh 1990]; NEM [Bystrykh 1990]; Zn2+ (0.1 mM) [Bystrykh 1990]; formaldehyde (above 1 mM, xylulose 5-phosphate protects) [Bystrykh 1981]; NEM (irreversible, GSH partially protects) [Bystrykh 1981]; Ni2+ [Waites 1983]; ribose [Waites 1983]; sulfate [Waites 1983]
KM in [Candida] boidinii: 0.42 mM for glyceraldehyde 3-phosphate [Kato 1982]; 0.43 mM for formaldehyde [Kato 1982]; 0.52 mM for dihydroxyacetone [Kato 1982]; 1 mM for D-xylulose 5-phosphate [Kato 1982]
Specific activity in [Candida] boidinii: 3.88 µmol/min/mg [Kato 1982]; 4.1 µmol/min/mg [Bystrykh 1990]; 0.285 µmol/min/mg [O'Connor 1980]; 4 µmol/min/mg [Bystrykh 1981]; 0.766 µmol/min/mg [Waites 1983]; 3.2 µmol/min/mg [Goodman 1985]; 2.22 µmol/min/mg [Yanase 1995]
Function in [Candida] boidinii: physiological function (the function of dihydroxyacetone synthase/kinase formaldehyde assimilation pathway strongly enhances formaldehyde uptake from solution in transgenic Geranium sp. leaves) [Tan 2016]; physiological function (the function of the installed DAS/DAK pathway in Geranium sp. allows decrease in the stomatal conductance of the transgenic leaves being significantly less than that of the wild type under the environmental-polluted formaldehyde stress) [Zhou 2015]
Localisation in [Candida] boidinii: peroxisome [Bystrykh 1990, Goodman 1985]; peroxisomal matrix [Stewart 2001]
Post-translational modification in [Candida] boidinii: no evidence for glycosylation [Goodman 1985]
Variants in [Candida] boidinii: overexpression of dihydroxyacetone synthase and dihydroxyacetone kinase in Nicotiana tabacum achieves high expression in leaf. Targeting to chloroplasts leads to creation of a photosynthetic formaldehyde-assimilation pathway in transgenic tobacco [Xiao 2012]
Subunits in [Candida] boidinii: tetramer (alpha4, 4 * 55000, SDS-PAGE) [Kato 1982]; dimer (alpha2, 2 * 76000, SDS-PAGE) [Bystrykh 1990, Bystrykh 1981]; dimer (alpha2, 2 * 62500, non-equilibrium pH-gradient electrophoresis followed by SDS-PAGE) [Waites 1983]; dimer (alpha2, 2 * 65500, SDS-PAGE) [Waites 1983]; dimer (alpha2, 2 * 79000, SDS-PAGE) [Goodman 1985]; x * 77400, recombinant enzyme, SDS-PAGE [Zhou 2015]
Molecular weight in [Candida] boidinii: 55000 Da (alpha4, 4 * 55000, SDS-PAGE) [Kato 1982]; 190000 Da (gel filtration) [Kato 1982]; 76000 Da (alpha2, 2 * 76000, SDS-PAGE) [Bystrykh 1990, Bystrykh 1981]; 145000 Da (gel filtration) [Bystrykh 1990, Bystrykh 1981]; 145000 Da (PAGE) [Bystrykh 1990]; 62500 Da (alpha2, 2 * 62500, non-equilibrium pH-gradient electrophoresis followed by SDS-PAGE) [Waites 1983]; 65500 Da (alpha2, 2 * 65500, SDS-PAGE) [Waites 1983]; 105000-110000 Da (gel filtration) [Waites 1983]; 79000 Da (alpha2, 2 * 79000, SDS-PAGE) [Goodman 1985]; 135000 Da (gel filtration) [Goodman 1985]
pH optimum in [Candida] boidinii: 7 [Kato 1982]; pI: 7.1 [Bystrykh 1990]; 6.8-7.1 [Bystrykh 1990, Bystrykh 1981]; 7.4-7.6 (markedly less activity in Tris than in phosphate or glycylglycine buffer) [O'Connor 1980]
pH range in [Candida] boidinii: 6.5-7.5 (about 80% of maximal activity at pH 6.5 and 7.5) [Kato 1982]
Temperature optimum in [Candida] boidinii: 35 °C [Kato 1982]
Temperature range in [Candida] boidinii: 35-45 °C (maximal activity at 35°C and about 80% of maximal activity at 45°C) [Kato 1982]
Thermal stability in [Candida] boidinii: 20 °C (t1/2: about 100 min) [Waites 1981]; 30 °C (t1/2: about 40 min) [Waites 1981]; 35 °C (t1/2: about 10 min) [Waites 1981]; 40 °C (t1/2: about 5 min) [Waites 1981]; 40 °C (10 min stable) [Kato 1982]; 50 °C (inactivation after 10 min) [Kato 1982]; 35 °C (15 min in stabilizing buffer) [Waites 1983]; 35 °C (5 min without stabilizing agents) [Waites 1983]
Stability in [Candida] boidinii: thiamine diphosphate, 0.005% w/v, stabilizes slightly [Waites 1981]; unstable, formaldehyde, EDTA, ammonium sulfate, methanol, ethanol, DTT, xylulose 5-phosphate and PMSF do not stabilize [Waites 1981]; Mg2+, 5 mM, thiamine diphosphate 0.5 mM, DTT, 1 mM, EDTA 1 mM stabilize [Kato 1982]; PMSF, 0.024% w/v, stabilizes [Kato 1982]; dodecanethiol stabilizes most effectively [Bystrykh 1990]; Mg2+ or EDTA stablizes [Bystrykh 1990]; glycerol, 20% w/v, stabilizes during purification [O'Connor 1980]; Ca2+ does not stabilize [Bystrykh 1981]; Mg2+ or NH4+ stabilizes for at least 80 h [Bystrykh 1981]
Storage in [Candida] boidinii: 0°C, t1/2: 45 h [Waites 1981]; 5°C, at least 1 month in buffer with stabilizing agents [Kato 1982]; 5°C, inactivation within 10 days with one of the stabilizing agents of the buffer omitted [Kato 1982]; 4°C, at least 2-3 weeks under 1 ml dodecanethiol [Bystrykh 1990]; 4°C, inactivation within a few h in the absence of dodecanethiol [Bystrykh 1990]; 4°C, partially purified, inactivation within 12 h [O'Connor 1980]
Cloning in [Candida] boidinii: expression in Escherichia coli JM109 [Sakai 1998]; expressed in Yarrowia lipolytica [Vartiainen 2019]; expressed in Geranium sp. leaves [Tan 2016]; expressed in Pelargonium sp. chloroplasts [Zhou 2015]
Purification in [Candida] boidinii: partial [Waites 1981, O'Connor 1980]; spheroblast and peroxisome lysis [Goodman 1985]
Names used in [Candida] boidinii: DHAS [Vartiainen 2019]; dihydroxyacetone synthase [Vartiainen 2019, Tan 2016, Zhou 2015]; DAS [Tan 2016, Zhou 2015]

Protein in Acinetobacter sp.: JC1 DSM 3803 [Ro 1997]
Substrates and products in Acinetobacter sp.: acetaldehyde + D-xylulose 5-phosphate -> glyceraldehyde 3-phosphate + 1,3-dihydroxybutane-2-one [Ro 1997]; D-erythrose 4-phosphate + D-xylulose 5-phosphate -> D-fructose 6-phosphate + glyceraldehyde 3-phosphate [Ro 1997]; D-ribose 5-phosphate + formaldehyde -> ? [Ro 1997]; D-xylulose 5-phosphate + D-glyceraldehyde -> glyceraldehyde 3-phosphate + D-xylulose [Ro 1997]; fructose 6-phosphate + formaldehyde -> dihydroxyacetone + erythrose 4-phosphate [Ro 1997]; glucose 6-phosphate + formaldehyde -> ? [Ro 1997]; glycolaldehyde + D-xylulose 5-phosphate -> glyceraldehyde 3-phosphate + 1,3-dihydroxypentane-2-one [Ro 1997]; hydroxypyruvate + formaldehyde -> CO2 + dihydroxyacetone [Ro 1997]; ribulose 5-phosphate + formaldehyde -> glyceraldehyde 3-phosphate + 1,3-dihydroxyacetone [Ro 1997]
Cofactors in Acinetobacter sp.: thiamine diphosphate (requirement, thiamine diphosphate protein, 0.5 mM) [Ro 1997]
Metals and ions in Acinetobacter sp.: Mg2+ (requirement) [Ro 1997]
KM in Acinetobacter sp.: 0.0333 mM for D-xylulose 5-phosphate [Ro 1997]; 1.86 mM for formaldehyde [Ro 1997]
Specific activity in Acinetobacter sp.: 1.12 µmol/min/mg [Ro 1997]
Subunits in Acinetobacter sp.: dimer (alpha2, 2 * 73000, SDS-PAGE) [Ro 1997]
Molecular weight in Acinetobacter sp.: 73000 Da (alpha2, 2 * 73000, SDS-PAGE) [Ro 1997]; 140000 Da (gel filtration) [Ro 1997]
pH range in Acinetobacter sp.: 7 [Ro 1997]
Temperature optimum in Acinetobacter sp.: 30 °C [Ro 1997]
Thermal stability in Acinetobacter sp.: 70 °C (rapidly inactivated) [Ro 1997]

Protein in Ogataea angusta: methanol-grown [Bystrykh 1990, O'Connor 1980]; studied in [Yanase 1995, Salomons 2000]
Natural substrates and products in Ogataea angusta: D-xylulose 5-phosphate + formaldehyde -> glyceraldehyde 3-phosphate + dihydroxyacetone (first step in formaldehyde assimilation via xylulose monophosphate (dihydroxyacetone) cycle; product: i.e. 1,3-dihydroxy-2-propanone) [Bystrykh 1990]; D-xylulose 5-phosphate + formaldehyde -> glyceraldehyde 3-phosphate + dihydroxyacetone (product: i.e. 1,3-dihydroxy-2-propanone) [O'Connor 1980]; D-xylulose 5-phosphate + formaldehyde -> glyceraldehyde 3-phosphate + dihydroxyacetone [Yanase 1995, Salomons 2000]
Substrates and products in Ogataea angusta: D-xylulose 5-phosphate + formaldehyde -> glyceraldehyde 3-phosphate + dihydroxyacetone (product: i.e. 1,3-dihydroxy-2-propanone) [Bystrykh 1990]; fructose 6-phosphate + formaldehyde -> dihydroxyacetone + erythrose 4-phosphate [Bystrykh 1990, O'Connor 1980]
Inhibitors (-) in Ogataea angusta: Co2+ (0.1 mM) [Bystrykh 1990]; Mn2+ (0.1 mM) [Bystrykh 1990]; Zn2+ (0.1 mM) [Bystrykh 1990]
Localisation in Ogataea angusta: peroxisome [Bystrykh 1990]
pH optimum in Ogataea angusta: 7.4-7.6 (markedly less activity in Tris than in phosphate or glycylglycine buffer) [O'Connor 1980]
Stability in Ogataea angusta: dodecanethiol stabilizes most effectively [Bystrykh 1990]; Mg2+ or EDTA stablizes [Bystrykh 1990]; glycerol, 20% w/v, stabilizes during purification [O'Connor 1980]
Storage in Ogataea angusta: 4°C, at least 2-3 weeks under 1 ml dodecanethiol [Bystrykh 1990]; 4°C, inactivation within a few h in the absence of dodecanethiol [Bystrykh 1990]
Purification in Ogataea angusta: partial [O'Connor 1980]

Protein in [Candida] boidinii KD1: studied in [Bystrykh 1990, Bystrykh 1981]
Natural substrates and products in [Candida] boidinii KD1: D-xylulose 5-phosphate + formaldehyde -> glyceraldehyde 3-phosphate + dihydroxyacetone (first step in formaldehyde assimilation via xylulose monophosphate (dihydroxyacetone) cycle; product: i.e. 1,3-dihydroxy-2-propanone) [Bystrykh 1990]; D-xylulose 5-phosphate + formaldehyde => glyceraldehyde 3-phosphate + dihydroxyacetone (product: i.e. 1,3-dihydroxy-2-propanone) [Bystrykh 1981]
Substrates and products in [Candida] boidinii KD1: D-xylulose 5-phosphate + D-glyceraldehyde -> glyceraldehyde 3-phosphate + D-xylulose [Bystrykh 1990]; D-xylulose 5-phosphate + formaldehyde -> glyceraldehyde 3-phosphate + dihydroxyacetone (product: i.e. 1,3-dihydroxy-2-propanone) [Bystrykh 1990]; D-xylulose 5-phosphate + glycolaldehyde -> glyceraldehyde 3-phosphate + 1,3,5-trihydroxypentane-2-one [Bystrykh 1990]; D-xylulose 5-phosphate + ribose 5-phosphate -> glyceraldehyde 3-phosphate + sedoheptulose 7-phosphate [Bystrykh 1990]; D-xylulose 5-phosphate + formaldehyde => glyceraldehyde 3-phosphate + dihydroxyacetone (formaldehyde is the only acceptor; product: i.e. 1,3-dihydroxy-2-propanone) [Bystrykh 1981]; D-xylulose 5-phosphate + formaldehyde => glyceraldehyde 3-phosphate + dihydroxyacetone (no acceptors are glyceraldehyde, glyceraldehyde 3-phosphate, erythrose 4-phosphate, ribose 5-phosphate, glucose 6-phosphate, D-ribose, glutaraldehyde, dihydroxyacetone; product: i.e. 1,3-dihydroxy-2-propanone) [Bystrykh 1981]; fructose 6-phosphate + formaldehyde -> dihydroxyacetone + erythrose 4-phosphate [Bystrykh 1981]; sedoheptulose 7-phosphate + formaldehyde -> dihydroxyacetone + ribose [Bystrykh 1981]

Protein in Ogataea polymorpha: studied in [Kurylenko 2018]
Natural substrates and products in Ogataea polymorpha: D-xylulose 5-phosphate + formaldehyde -> D-glyceraldehyde 3-phosphate + glycerone [Kurylenko 2018]
Function in Ogataea polymorpha: malfunction (an enzyme-deficient mutant fails to grow on methanol) [Kurylenko 2018]; metabolism (separate overexpression or co-overexpression of peroxisomal transaldolase and the enzyme in the wild type strain increases ethanol synthesis from xylose 2-4times with no effect on the alcoholic fermentation of glucose) [Kurylenko 2018]
Localisation in Ogataea polymorpha: peroxisome [Kurylenko 2018]
Names used in Ogataea polymorpha: DAS1 [Kurylenko 2018]; dihydroxyacetone synthase [Kurylenko 2018]; peroxisomal transketolase [Kurylenko 2018]

Protein in Mycobacterium sp.: Q9ALQ6 [Seo 2007]
Natural substrates and products in Mycobacterium sp.: dihydroxyacetone synthase (DHAS) is a key enzyme involved in the assimilation of methanol in Mycobacterium sp. strain JC1 DSM 3803. The gene is transcribed only in cells growing on methanol. The expression of dasS in Mycobacterium sp. strain JC1 is free from catabolite repression [Seo 2007]
Subunits in Mycobacterium sp.: x * 78197, calculated from sequence [Seo 2007]
Molecular weight in Mycobacterium sp.: 78197 Da (x * 78197, calculated from sequence) [Seo 2007]
Cloning in Mycobacterium sp.: expression in Escherichia coli [Seo 2007]
Names used in Mycobacterium sp.: DHAS [Seo 2007]

Protein in Ogataea angusta DL-1: methanol-grown [Bystrykh 1990, O'Connor 1980]
Natural substrates and products in Ogataea angusta DL-1: D-xylulose 5-phosphate + formaldehyde -> glyceraldehyde 3-phosphate + dihydroxyacetone (first step in formaldehyde assimilation via xylulose monophosphate (dihydroxyacetone) cycle; product: i.e. 1,3-dihydroxy-2-propanone) [Bystrykh 1990]; D-xylulose 5-phosphate + formaldehyde -> glyceraldehyde 3-phosphate + dihydroxyacetone (product: i.e. 1,3-dihydroxy-2-propanone) [O'Connor 1980]
Substrates and products in Ogataea angusta DL-1: D-xylulose 5-phosphate + formaldehyde -> glyceraldehyde 3-phosphate + dihydroxyacetone (product: i.e. 1,3-dihydroxy-2-propanone) [Bystrykh 1990]; fructose 6-phosphate + formaldehyde -> dihydroxyacetone + erythrose 4-phosphate [Bystrykh 1990, O'Connor 1980]

Protein in Mycobacterium sp. DSM 3803 / JC1: Q9ALQ6 [Seo 2007]
Natural substrates and products in Mycobacterium sp. DSM 3803 / JC1: dihydroxyacetone synthase (DHAS) is a key enzyme involved in the assimilation of methanol in Mycobacterium sp. strain JC1 DSM 3803. The gene is transcribed only in cells growing on methanol. The expression of dasS in Mycobacterium sp. strain JC1 is free from catabolite repression [Seo 2007]

Protein in Ogataea polymorpha NCYC495: studied in [Kurylenko 2018]
Natural substrates and products in Ogataea polymorpha NCYC495: D-xylulose 5-phosphate + formaldehyde -> D-glyceraldehyde 3-phosphate + glycerone [Kurylenko 2018]

References:
[Waites 1981] Waites, M.J.; Quayle, J.R. The interrelation between transketolase and dihydroxyacetone synthase activities in the methylotrophic yeast Candida boidinii (1981), J. Gen. Microbiol., 124, 309-316.
[Kato 1982] Kato, N.; Higuchi, T.; Sakazawa, C.; Nishizawa, T.; Tani, Y.; Yamada, H. Purification and properties of a transketolase responsible for formaldehyde fixation in a methanol-utilizing yeast, candida boidinii (Kloeckera sp.) No. 2201 (1982), Biochim. Biophys. Acta, 715, 143-150.
[Bystrykh 1990] Bystrykh, L.V.; De Koning, W.; Harder, W. Dihydroxyacetone synthase from Candida boidinii KD1 (1990), Methods Enzymol., 188, 435-445.
[O'Connor 1980] O'Connor, M.L.; Quayle, J.R. Pentose phosphate-dependent fixation of formaldehyde by methanol-grown Hansenula polymorpha and Candida boidinii (1980), J. Gen. Microbiol., 120, 219-225.
[Bystrykh 1981] Bystrykh, L.V.; Sokolov, A.P.; Trotsenko, Y.A. Purification and properties of dihydroxyacetone synthase from methylotrophic yeast Candida boidinii (1981), FEBS Lett., 132, 324-328.
[Waites 1983] Waites, M.J.; Quayle, J.R. Dihydroxyacetone synthase: a special transketolase for formaldehyde fixation from the methylotrophic yeast Candida boidinii CBS 5777 (1983), J. Gen. Microbiol., 129, 935-944.
[Goodman 1985] Goodman, J.M. Dihydroxyacetone synthase is an abundant constituent of the methanol-induced peroxisome of Candida boidinii (1985), J. Biol. Chem., 260, 7108-7113.
[Yanase 1995] Yanase, H.; Okuda, M.; Kita, K.; Sato, Y.; Shibata, K.; Sakai, Y.; Kato, N. Enzymic preparation of [1,3-13C]dihydroxyacetone phosphate from [13C]methanol and hydroxypyruvate using the methanol-assimilating system of methylotrophic yeasts (1995), Appl. Microbiol. Biotechnol., 43, 228-234.
[Sakai 1998] Sakai, Y.; Nakagawa, T.; Shimase, M.; Kato, N. Regulation and physiological role of the DAS1 gene, encoding dihydroxyacetone synthase, in the methylotrophic yeast Candida boidinii (1998), J. Bacteriol., 180, 5885-5890.
[Stewart 2001] Stewart, M.Q.; Esposito, R.D.; Gowani, J.; Goodman, J.M. Alcohol oxidase and dihydroxyacetone synthase, the abundant peroxisomal proteins of methylotrophic yeasts, assemble in different cellular compartments (2001), J. Cell Sci., 114, 2863-2868.
[Salomons 2000] Salomons, F.A.; Kiel, J.A.K.W.; Faber, K.N.; Veenhuis, M.; van der Klei, I.J. Overproduction of Pex5p stimulates import of alcohol oxidase and dihydroxyacetone synthase in a Hansenula polymorpha pex14 null mutant (2000), J. Biol. Chem., 275, 12603-12611.
[Ro 1997] Ro, Y.T.; Eom, C.Y.; Song, T.; Cho, J.W.; Kim, Y.M. Dihydroxyacetone synthase from a methanol-utilizing carboxydobacterium, Acinetobacter sp. strain JC1 DSM 3803 (1997), J. Bacteriol., 179, 6041-6047.
[Seo 2007] Seo, J.G.; Park, S.W.; Park, H.; Kim, S.Y.; Ro, Y.T.; Kim, E.; Cho, J.W.; Kim, Y.M. Cloning, characterization and expression of a gene encoding dihydroxyacetone synthase in Mycobacterium sp. strain JC1 DSM 3803 (2007), Microbiology, 153, 4174-4182.
[Xiao 2012] Xiao, S.; Sun, Z.; Wang, S.; Zhang, J.; Li, K.; Chen, L. Overexpressions of dihydroxyacetone synthase and dihydroxyacetone kinase in chloroplasts install a novel photosynthetic HCHO-assimilation pathway in transgenic tobacco using modified Gateway entry vectors (2012), Acta Physiol. Plant., 34, 1975-1985.
[Kurylenko 2018] Kurylenko, O.; Ruchala, J.; Vasylyshyn, R.; Stasyk, O.; Dmytruk, O.; Dmytruk, K.; Sibirny, A. Peroxisomes and peroxisomal transketolase and transaldolase enzymes are essential for xylose alcoholic fermentation by the methylotrophic thermotolerant yeast, Ogataea (Hansenula) polymorpha (2018), Biotechnol. Biofuels, 11, 200 .
[Vartiainen 2019] Vartiainen, E.; Blomberg, P.; Ilmen, M.; Andberg, M.; Toivari, M.; Penttilae, M. Evaluation of synthetic formaldehyde and methanol assimilation pathways in Yarrowia lipolytica (2019), Fungal Biol. Biotechnol., 6, 27 .
[Tan 2016] Tan, H.; Xiao, S.; Han, S.; Xuan, X.; Sun, Z.; Li, K.; Chen, L. The function of an installed photosynthetic formaldehyde-assimilation pathway containing dihydroxyacetone synthase and dihydroxyacetone kinase enhanced formaldehyde removal from solution in transgenic geranium leaves (2016), Int. Biodeter. Biodegrad., 106, 127-132 .
[Zhou 2015] Zhou, S.; Xiao, S.; Xuan, X.; Sun, Z.; Li, K.; Chen, L. Simultaneous functions of the installed DAS/DAK formaldehyde-assimilation pathway and the original formaldehyde metabolic pathways enhance the ability of transgenic geranium to purify gaseous formaldehyde polluted environment (2015), Plant Physiol. Biochem., 89, 53-63 .